UDPglucose:methyl-ONN-azoxymethanol beta-D-glucosyltransferase
KEGG reaction R03547

Equation
UDP-glucose + Methylazoxymethanol <=> UDP + Cycasin

Compounds
UDP (C00015, C9H14N2O12P2)
UDP-glucose (C00029, C15H24N2O17P2)
Cycasin (C01418, C8H16N2O7)
Methylazoxymethanol (C02390, C2H6N2O2)

Substrate-product pairs
UDP / UDP-glucose (RC00005)
Cycasin / Methylazoxymethanol (RC00059)

Enzymes
methyl-ONN-azoxymethanol beta-D-glucosyltransferase (EC 2.4.1.171)

Cross-references
RHEA: 20208
